Reaction: alpha-D-mannopyranose (MNXM1364106) = H2O (WATER)
Not balanced or not checked.
Compounds:
- alpha-D-mannopyranose (MNXM1364106; chebi:28729), C6H12O6, charge 0, SMILES OC[C@H]1O[C@H](O)[C@@H](O)[C@@H](O)[C@@H]1O
- H2O (WATER; mnx:WATER), H2O, charge 0, SMILES [H]O[H]

The same reaction in each source database:
- ModelSEED: H2O = alpha-D-Mannose

Names: (1->2)-(1->3)-alpha-D-mannan mannohydrolase; R05816; mannan exo-1,2-1,6-alpha-mannosidase
EC numbers: 3.2.1.137 (mannan exo-1,2-1,6-alpha-mannosidase)
Source identifiers: ModelSEED rxn35562
MetaNetX MNXR180963
